FMN2 (Homo sapiens): relations recorded in Comparative Toxicogenomics Database
Pathway Commons computed the links between genes from records about chemicals. Many just mean that two genes share a chemical or a treatment in the cited papers.

FMN2 has its expression controlled by NOG [PMID 27188386].
FMN2 has its state changed by AQP7 [PMID 11972053, 32406909]; AQP9 [PMID 11972053, 19341753, 32406909]; AS3MT [PMID 28537708, 32406909]; CTSL [PMID 23968587, 32406909]; GSTO1 [PMID 16930657, 32406909]; PNP [PMID 12928150, 19248796, 32406909]; SLCO1B1 [PMID 16479312, 32406909].
FMN2 is affected by 2,2',5,5'-tetrachlorobiphenyl [PMID 36804509]; 5-aza-2'-deoxycytidine [PMID 21095227]; Arsenic [PMID 25304211]; Arsenic Trioxide [PMID 20458559]; CGP 52608 [PMID 28238834]; FR900359 [PMID 37730182]; aflatoxin B1 [PMID 27153756, 30157460]; all-trans-retinoic acid [PMID 23724009]; arsenite(3-) [PMID 32406909]; benzo[a]pyrene [PMID 27901495, 30157460]; benzo[e]pyrene [PMID 30157460]; bis(2-ethylhexyl) phthalate [PMID 31163220]; bisphenol A [PMID 31601247]; butanal [PMID 26079696]; cisplatin [PMID 27392435]; cyclosporin A [PMID 20106945]; daidzein [PMID 16963248]; disodium selenite [PMID 24383545]; dorsomorphin [PMID 27188386]; fulvestrant [PMID 31601247]; genistein [PMID 16963248]; glycitein [PMID 16963248]; lithium chloride [PMID 23527032]; melphalan [PMID 22363485]; methapyrilene [PMID 30157460].
FMN2 is affected by potassium chromate [PMID 22714537]; rotenone [PMID 29955902]; silicon dioxide [PMID 23806026, 25895662]; sodium arsenite [PMID 34032870]; trichostatin A [PMID 24935251, 26272509, 27188386]; valproic acid [PMID 17963808, 24935251, 25979313, 28001369]; vorinostat [PMID 26272509, 27188386].
FMN2 is in a complex with G3BP1; RORA.